One subsystem of Curated model of A. baumannii ATCC 19606 (BioModels MODEL2406250008), a genome-scale metabolic model of Acinetobacter baumannii ATCC 19606 = CIP 70.34 = JCM 6841: 509 reactions and 482 genes (part 4 of 4).

398. LL-2,6-Diaminoheptanedioate 2-epimerase, EC 5.1.1.7
   LL-2,6-Diaminoheptanedioate ⇌ meso-2,6-Diaminoheptanedioate  (cytoplasm)
   Genes: PROKKA_01970

399. meso-2,6-diaminoheptanedioate carboxy-lyase (L-lysine-forming), EC 4.1.1.20
   meso-2,6-Diaminoheptanedioate → L-Lysine + CO2  (cytoplasm)
   Genes: PROKKA_01969

400. alpha-D-Glucose 6-phosphate ketol-isomerase, EC 5.1.3.15, 5.3.1.9
   alpha-D-Glucose 6-phosphate ⇌ beta-D-Glucose 6-phosphate  (cytoplasm)
   Genes: PROKKA_01040

401. D-Glucuronolactone:NAD+ oxidoreductase, EC 1.2.1.3
   D-Glucuronolactone + NAD+ + 2 H2O ⇌ D-Glucarate + NADH + H+  (cytoplasm)
   Genes: PROKKA_03701 or PROKKA_02119 or PROKKA_02541 or PROKKA_00219

402. D-Glucarate hydro-lyase, EC 4.2.1.40
   D-Glucarate ⇌ H2O + 5-Dehydro-4-deoxy-D-glucarate  (cytoplasm)
   Genes: PROKKA_03327

403. 5-Dehydro-4-deoxy-D-glucarate hydro-lyase (decarboxylating), EC 4.2.1.41
   5-Dehydro-4-deoxy-D-glucarate ⇌ H2O + CO2 + 2,5-Dioxopentanoate  (cytoplasm)
   Genes: PROKKA_03328

404. 3-Hydroxypropionyl-CoA hydro-lyase, EC 4.2.1.17, 4.2.1.116
   3-Hydroxypropionyl-CoA ⇌ Propenoyl-CoA + H2O  (cytoplasm)
   Genes: PROKKA_00997 or PROKKA_00568 or PROKKA_03338 or PROKKA_03672 or PROKKA_03728 or PROKKA_03089 or PROKKA_01638 or PROKKA_02023 or PROKKA_03742 or PROKKA_03721 or PROKKA_03671 or PROKKA_00204 or PROKKA_00996 or PROKKA_00821

405. 4-Maleylacetoacetate cis-trans-isomerase, EC 5.2.1.2
   4-Maleylacetoacetate → 4-Fumarylacetoacetate  (cytoplasm)
   Genes: PROKKA_01309

406. 4-fumarylacetoacetate fumarylhydrolase, EC 3.7.1.2
   4-Fumarylacetoacetate + H2O → Acetoacetate + Fumarate  (cytoplasm)
   Genes: PROKKA_01308

407. trans-4-Hydroxy-L-proline:NAD+ 5-oxidoreductase, EC 1.5.1.2
   Hydroxyproline + NAD+ → L-1-Pyrroline-3-hydroxy-5-carboxylate + NADH + H+  (cytoplasm)
   Genes: PROKKA_03490 or PROKKA_00532

408. L-1-pyrroline-3-hydroxy-5-carboxylate:NAD+ oxidoreductase, EC 1.2.1.88
   L-1-Pyrroline-3-hydroxy-5-carboxylate + NAD+ + H2O → L-erythro-4-Hydroxyglutamate + NADH + H+  (cytoplasm)
   Genes: PROKKA_03130

409. L-1-pyrroline-3-hydroxy-5-carboxylate:NADP+ oxidoreductase, EC 1.2.1.88
   L-1-Pyrroline-3-hydroxy-5-carboxylate + NADP+ + H2O → L-erythro-4-Hydroxyglutamate + NADPH + H+  (cytoplasm)
   Genes: PROKKA_03130

410. trans-4-Hydroxy-L-proline:NADP+ 5-oxidoreductase, EC 1.5.1.2
   Hydroxyproline + NADP+ → L-1-Pyrroline-3-hydroxy-5-carboxylate + NADPH + H+  (cytoplasm)
   Genes: PROKKA_03490 or PROKKA_00532

411. Dehydration of L-glutamate 5-semialdehyde
   L-Glutamate 5-semialdehyde ⇌ (S)-1-Pyrroline-5-carboxylate + H2O  (cytoplasm)

412. (S)-1-pyrroline-5-carboxylate:NAD+ oxidoreductase, EC 1.2.1.88
   (S)-1-Pyrroline-5-carboxylate + NAD+ + 2 H2O → NADH + L-Glutamate + H+  (cytoplasm)
   Genes: PROKKA_03130

413. (S)-1-pyrroline-5-carboxylate:NADP+ oxidoreductase, EC 1.2.1.88
   (S)-1-Pyrroline-5-carboxylate + NADP+ + 2 H2O → NADPH + L-Glutamate + H+  (cytoplasm)
   Genes: PROKKA_03130

414. L-Proline:NAD+ 5-oxidoreductase, EC 1.5.1.2
   (S)-1-Pyrroline-5-carboxylate + NADH + H+ → L-Proline + NAD+  (cytoplasm)
   Genes: PROKKA_03490 or PROKKA_00532

415. proline racemase, EC 5.1.1.4
   L-Proline ⇌ D-Proline  (cytoplasm)
   Genes: PROKKA_03656

416. L-Proline:NADP+ 5-oxidoreductase, EC 1.5.1.2
   (S)-1-Pyrroline-5-carboxylate + NADPH + H+ → L-Proline + NADP+  (cytoplasm)
   Genes: PROKKA_03490 or PROKKA_00532

417. 4-Carboxymuconolactone carboxy-lyase, EC 4.1.1.44
   2-Carboxy-2,5-dihydro-5-oxofuran-2-acetate → CO2 + 2-Oxo-2,3-dihydrofuran-5-acetate  (cytoplasm)
   Genes: PROKKA_02746 and PROKKA_02217 and PROKKA_03705

418. 4-carboxymethylbut-3-en-4-olide enol-lactonohydrolase, EC 3.1.1.24
   H2O + 2-Oxo-2,3-dihydrofuran-5-acetate ⇌ 3-Oxoadipate  (cytoplasm)
   Genes: PROKKA_02744 and PROKKA_02781

419. (S)-5-oxo-2,5-dihydrofuran-2-acetate delta3-delat2-isomerase, EC 5.3.3.4
   (S)-5-Oxo-2,5-dihydrofuran-2-acetate ⇌ 2-Oxo-2,3-dihydrofuran-5-acetate  (cytoplasm)
   Genes: PROKKA_02786

420. (1R,6R)-6-hydroxy-2-succinylcyclohexa-2,4-diene-1-carboxylate hydrolyase (2-succinylbenzoate-forming), EC 4.2.1.113
   (1R,6R)-6-Hydroxy-2-succinylcyclohexa-2,4-diene-1-carboxylate → 2-Succinylbenzoate + H2O  (cytoplasm)

421. O-Succinylbenzoate:CoA ligase (AMP-forming), EC 6.2.1.26
   2-Succinylbenzoate + ATP + CoA → AMP + Diphosphate + 2-Succinylbenzoyl-CoA  (cytoplasm)

422. Peroxidase, EC 1.2.3.1
   2 Hydrogen peroxide → 2 H2O + Oxygen  (cytoplasm)
   Genes: PROKKA_03693 or PROKKA_01281 or PROKKA_03760 or PROKKA_00720

423. 3-methylbutanoyl-CoA:electron-transfer flavoprotein 2,3-oxidoreductase, EC 1.3.8.4, 1.3.8.7
   3-Methylbutanoyl-CoA + FAD ⇌ 3-Methylcrotonyl-CoA + FADH2  (cytoplasm)
   Genes: PROKKA_03038 or PROKKA_01632 or PROKKA_03744

424. 3-Methylcrotonoyl-CoA:carbon-dioxide ligase (ADP-forming), EC 6.4.1.4
   ATP + 3-Methylcrotonyl-CoA + HCO3- → ADP + Orthophosphate + 3-Methylglutaconyl-CoA  (cytoplasm)
   Genes: PROKKA_01639 or PROKKA_03743

425. (2S,3S)-3-hydroxy-2-methylbutanoyl-CoA:NAD+ oxidoreductase, EC 1.1.1.35, 1.1.1.178
   (2S,3S)-3-Hydroxy-2-methylbutanoyl-CoA + NAD+ ⇌ 2-Methylacetoacetyl-CoA + NADH + H+  (cytoplasm)
   Genes: PROKKA_03590 or PROKKA_02492 or PROKKA_00821

426. Acetyl-CoA:propanoyl-CoA 2-C-acetyltransferase, EC 2.3.1.9, 2.3.1.16
   CoA + 2-Methylacetoacetyl-CoA → Propanoyl-CoA + Acetyl-CoA  (cytoplasm)
   Genes: PROKKA_00822

427. (2S,3S)-3-Hydroxy-2-methylbutanoyl-CoA hydro-liase, EC 4.2.1.17
   (2S,3S)-3-Hydroxy-2-methylbutanoyl-CoA → 2-Methylbut-2-enoyl-CoA + H2O  (cytoplasm)
   Genes: PROKKA_00996 or PROKKA_00204 or PROKKA_03671 or PROKKA_03721 or PROKKA_03742 or PROKKA_02023 or PROKKA_01638 or PROKKA_03089 or PROKKA_03728 or PROKKA_03672 or PROKKA_03338 or PROKKA_00568 or PROKKA_00997

428. (S)-3-Hydroxyisobutyryl-CoA hydro-lyase, EC 4.2.1.17
   2-Methylprop-2-enoyl-CoA + H2O → (S)-3-Hydroxyisobutyryl-CoA  (cytoplasm)
   Genes: PROKKA_00996 or PROKKA_00204 or PROKKA_03671 or PROKKA_03721 or PROKKA_03742 or PROKKA_02023 or PROKKA_01638 or PROKKA_03089 or PROKKA_03728 or PROKKA_03672 or PROKKA_03338 or PROKKA_00568 or PROKKA_00997

429. 2-amino-4-hydroxy-6-(erythro-1,2,3-trihydroxypropyl) dihydropteridine triphosphate lyase, EC 4.2.3.12
   7,8-Dihydroneopterin 3'-triphosphate → 6-Pyruvoyltetrahydropterin + Triphosphate  (cytoplasm)
   Genes: PROKKA_03091

430. 4-(2-Aminoethyl)-1,2-benzenediol:oxygen oxidoreductase(deaminating)(flavin-containing), EC 1.4.3.4, 1.4.3.21, 1.4.9.2
   Dopamine + Oxygen + H2O ⇌ 3,4-Dihydroxyphenylacetaldehyde + Ammonia + Hydrogen peroxide  (cytoplasm)
   Genes: PROKKA_02776

431. (2R,3S)-3-isopropylmalate:NAD+ oxidoreductase, EC 1.1.1.85
   (2R,3S)-3-Isopropylmalate + NAD+ → NADH + (2S)-2-Isopropyl-3-oxosuccinate + H+  (cytoplasm)
   Genes: PROKKA_00709

432. spontaneous, EC 1.1.1.85
   (2S)-2-Isopropyl-3-oxosuccinate → 4-Methyl-2-oxopentanoate + CO2  (cytoplasm)

433. (R)-2,3-Dihydroxy-3-methylbutanoate hydro-lyase, EC 4.2.1.9
   (R)-2,3-Dihydroxy-3-methylbutanoate → 3-Methyl-2-oxobutanoic acid + H2O  (cytoplasm)
   Genes: PROKKA_02791 or PROKKA_01352 or PROKKA_02834

434. UDP-2,3-bis[(3R)-3-hydroxymyristoyl]-alpha-D-glucosamine 2,3-bis[(3R)-3-hydroxymyristoyl]-beta-D-glucosaminyl 1-phosphate phosphohydrolase, EC 3.6.1.54
   UDP-2,3-bis(3-hydroxytetradecanoyl)glucosamine + H2O → UMP + Lipid X  (cytoplasm)
   Genes: PROKKA_02534

435. UDP-2,3-bis(3-hydroxytetradecanoyl)glucosamine:2,3-bis-(3-hydroxytetradecanoyl)-alpha-D-glucosaminyl-1-phosphate 2,3-bis(3-hydroxytetradecanoyl)-glucosaminyltransferase, EC 2.4.1.182
   Lipid X + UDP-2,3-bis(3-hydroxytetradecanoyl)glucosamine → UDP + Lipid A disaccharide  (cytoplasm)
   Genes: PROKKA_03008

436. ATP:2,3,2',3'-tetrakis(3-hydroxytetradecanoyl)-D-glucosaminyl-beta-D-1,6-glucosaminyl-alpha-phosphate 4-O'-phosphotransferase, EC 2.7.1.130
   Lipid A disaccharide + ATP → ADP + 2,3,2'3'-Tetrakis(3-hydroxytetradecanoyl)-D-glucosaminyl-1,6-beta-D-glucosamine 1,4'-bisphosphate  (cytoplasm)
   Genes: PROKKA_03101

437. UDP-3-O-[(3R)-3-hydroxymyristoyl]-N-acetylglucosamine amidohydrolase, EC 3.5.1.108
   UDP-3-O-(3-hydroxytetradecanoyl)-N-acetylglucosamine + H2O → UDP-3-O-(3-hydroxytetradecanoyl)-D-glucosamine + Acetate  (cytoplasm)
   Genes: PROKKA_01230

438. 2-Amino-4-hydroxy-6-(erythro-1,2,3-trihydroxypropyl) dihydropteridine triphosphate phosphohydrolase (alkaline optimum), EC 3.1.3.1
   7,8-Dihydroneopterin 3'-triphosphate + 3 H2O → 2-Amino-4-hydroxy-6-(D-erythro-1,2,3-trihydroxypropyl)-7,8-dihydropteridine + 3 Orthophosphate  (cytoplasm)
   Genes: PROKKA_01922

439. 2-amino-4-hydroxy-6-(D-erythro-1,2,3-trihydroxypropyl)-7,8-dihydropteridine glycolaldehyde-lyase, EC 4.1.2.25
   2-Amino-4-hydroxy-6-(D-erythro-1,2,3-trihydroxypropyl)-7,8-dihydropteridine → 2-Amino-4-hydroxy-6-hydroxymethyl-7,8-dihydropteridine + Glycolaldehyde  (cytoplasm)
   Genes: PROKKA_02499

440. 2-amino-4-hydroxy-6-hydroxymethyl-7,8-dihydropteridine:4-aminobenzoate 2-amino-4-hydroxydihydropteridine-6-methenyltransferase, EC 2.5.1.15
   4-Aminobenzoate + 2-Amino-4-hydroxy-6-hydroxymethyl-7,8-dihydropteridine → Dihydropteroate + H2O  (cytoplasm)
   Genes: PROKKA_01918 or PROKKA_01086

441. ATP:2-amino-4-hydroxy-6-hydroxymethyl-7,8-dihydropteridine 6'-pyrophosphotransferase, EC 2.7.6.3
   2-Amino-4-hydroxy-6-hydroxymethyl-7,8-dihydropteridine + ATP → AMP + 2-Amino-7,8-dihydro-4-hydroxy-6-(diphosphooxymethyl)pteridine  (cytoplasm)
   Genes: PROKKA_02500 or PROKKA_00558

442. 2-amino-4-hydroxy-6-hydroxymethyl-7,8-dihydropteridine-diphosphate:4-aminobenzoate 2-amino-4-hydroxydihydropteridine-6-methenyltransferase, EC 2.5.1.15
   4-Aminobenzoate + 2-Amino-7,8-dihydro-4-hydroxy-6-(diphosphooxymethyl)pteridine → Diphosphate + Dihydropteroate  (cytoplasm)
   Genes: PROKKA_01918 or PROKKA_01086

443. hexanoyl-CoA:electron-transfer flavoprotein 2,3-oxidoreductase, EC 1.3.3.6, 1.3.8.1, 1.3.8.7, 1.3.8.8, 1.3.99.-
   FAD + Hexanoyl-CoA ⇌ FADH2 + trans-Hex-2-enoyl-CoA  (cytoplasm)
   Genes: PROKKA_02811

444. 3,4-dihydroxyphenylethyleneglycol:NAD+ oxidoreductase, EC 1.1.1.1
   3,4-Dihydroxyphenylethyleneglycol + NAD+ ⇌ 3,4-Dihydroxymandelaldehyde + NADH + H+  (cytoplasm)
   Genes: PROKKA_02597 or PROKKA_01871 or PROKKA_02544 or PROKKA_02902

445. 5-Hydroxyindoleacetaldehyde:NAD+ oxidoreductase, EC 1.2.1.3
   5-Hydroxyindoleacetaldehyde + NAD+ + H2O → 5-Hydroxyindoleacetate + NADH + H+  (cytoplasm)
   Genes: PROKKA_03701 or PROKKA_02119 or PROKKA_02541 or PROKKA_00219

446. N4-Acetylaminobutanal:NAD+ oxidoreductase, EC 1.2.1.3
   N4-Acetylaminobutanal + NAD+ + H2O ⇌ 4-Acetamidobutanoate + NADH + H+  (cytoplasm)
   Genes: PROKKA_03701 or PROKKA_02119 or PROKKA_02541 or PROKKA_00219

447. 3-Hydroxy-2-methylpropanoate:NAD+ oxidoreductase, EC 1.1.1.31, 1.1.1.35
   (S)-3-Hydroxyisobutyrate + NAD+ ⇌ (S)-Methylmalonate semialdehyde + NADH + H+  (cytoplasm)
   Genes: PROKKA_03590 or PROKKA_02492 or PROKKA_00821

448. (S)-Methylmalonate semialdehyde:NAD+ oxidoreductase (CoA-propanoylating), EC 1.2.1.27
   (S)-Methylmalonate semialdehyde + CoA + NAD+ → Propanoyl-CoA + CO2 + NADH + H+  (cytoplasm)
   Genes: PROKKA_02391 or PROKKA_01001

449. (R)-2,3-Dihydroxy-3-methylpentanoate hydro-lyase, EC 4.2.1.9
   (R)-2,3-Dihydroxy-3-methylpentanoate → (S)-3-Methyl-2-oxopentanoic acid + H2O  (cytoplasm)
   Genes: PROKKA_02791 or PROKKA_01352 or PROKKA_02834

450. lipid A biosynthesis (KDO)2-(lauroyl)-lipid iva acyltransferase, EC 2.3.1.-
   Tetradecanoyl-[acp] + Lauroyl-KDO2-lipid IV(A) → Di[3-deoxy-D-manno-octulosonyl]-lipid A + Acyl-carrier protein  (cytoplasm)
   Genes: PROKKA_01994 or PROKKA_00696

451. 6-oxohexanoate:NADP oxidoreductase, EC 1.2.1.4, 1.2.1.63
   H2O + NADP+ + Adipate semialdehyde ⇌ NADPH + H+ + Adipate  (cytoplasm)
   Genes: PROKKA_03329 and PROKKA_02794 and PROKKA_02833 and PROKKA_03662

452. adenosylcobinamide kinase, EC 2.7.1.156
   Adenosyl cobinamide + ATP → Adenosyl cobinamide phosphate + ADP  (cytoplasm)
   Genes: PROKKA_03019

453. adenosylcobinamide-phosphate guanylyltransferase, EC 2.7.7.62
   Adenosyl cobinamide phosphate + GTP → Adenosine-GDP-cobinamide + Diphosphate  (cytoplasm)
   Genes: PROKKA_03019

454. Toluate + Oxygen + NADH + H+ REVERSIBLE_RXN_SIGN cis-1,2-Dihydroxy-4-methylcyclohexa-3,5-diene-1-carboxylate + NAD+ Toluate + Oxygen + NADH + H+, EC 1.14.12.-
   NADH + Oxygen + H+ + Toluate → NAD+ + cis-1,2-Dihydroxy-4-methylcyclohexa-3,5-diene-1-carboxylate  (cytoplasm)
   Genes: PROKKA_03468 and PROKKA_03467 and PROKKA_03469

455. cis-1,2-Dihydroxy-4-methylcyclohexa-3,5-diene-1-carboxylate:NAD+ oxidoreductase (decarboxylating), EC 1.3.1.67
   NAD+ + cis-1,2-Dihydroxy-4-methylcyclohexa-3,5-diene-1-carboxylate → NADH + CO2 + H+ + 4-Methylcatechol  (cytoplasm)
   Genes: PROKKA_03466

456. cis-1,2-Dihydroxy-4-methylcyclohexa-3,5-diene-1-carboxylate:NADP+ oxidoreductase (decarboxylating), EC 1.3.1.67
   NADP+ + cis-1,2-Dihydroxy-4-methylcyclohexa-3,5-diene-1-carboxylate → NADPH + CO2 + H+ + 4-Methylcatechol  (cytoplasm)
   Genes: PROKKA_03466

457. Toluate + Oxygen + NADPH + H+ REVERSIBLE_RXN_SIGN cis-1,2-Dihydroxy-4-methylcyclohexa-3,5-diene-1-carboxylate + NADP+ Toluate + Oxygen + NADPH + H+, EC 1.14.12.-
   NADPH + Oxygen + H+ + Toluate → NADP+ + cis-1,2-Dihydroxy-4-methylcyclohexa-3,5-diene-1-carboxylate  (cytoplasm)
   Genes: PROKKA_03468 and PROKKA_03467 and PROKKA_03469

458. o-Toluate + Oxygen + NADH + H+ REVERSIBLE_RXN_SIGN 1,2-Dihydroxy-6-methylcyclohexa-3,5-dienecarboxylate + NAD+ o-Toluate + Oxygen + NADH + H+, EC 1.14.12.-
   NADH + Oxygen + H+ + o-Toluate ⇌ NAD+ + 1,2-Dihydroxy-6-methylcyclohexa-3,5-dienecarboxylate  (cytoplasm)
   Genes: PROKKA_03468 and PROKKA_03467 and PROKKA_03469

459. 1,2-Dihydroxy-6-methylcyclohexa-3,5-dienecarboxylate:NAD+ oxidoreductase (decarboxylating), EC 1.3.1.68
   NAD+ + 1,2-Dihydroxy-6-methylcyclohexa-3,5-dienecarboxylate ⇌ NADH + CO2 + H+ + 2,3-Dihydroxytoluene  (cytoplasm)
   Genes: PROKKA_03466

460. 1,6-dihydroxy-5-methylcyclohexa-2,4-dienecarboxylate:NAD+ oxidoreductase (decarboxylating), EC 1.3.1.-
   NAD+ + 1,6-Dihydroxy-5-methylcyclohexa-2,4-dienecarboxylate ⇌ NADH + CO2 + H+ + 2,3-Dihydroxytoluene  (cytoplasm)
   Genes: PROKKA_03466

461. cis-2-Chloro-4-carboxymethylenebut-2-en-1,4-olide + H2O REVERSIBLE_RXN_SIGN 2-Chloromaleylacetate cis-2-Chloro-4-carboxymethylenebut-2-en-1,4-olide + H2O, EC 3.1.1.45
   H2O + cis-2-Chloro-4-carboxymethylenebut-2-en-1,4-olide ⇌ 2-Chloromaleylacetate  (cytoplasm)
   Genes: PROKKA_02933

462. all-trans-polyprenyl diphosphate:1,4-dihydroxy-2-naphthoate polyprenyltransferase, EC 2.5.1.74
   1,4-Dihydroxy-2-naphthoate + all-trans-Octaprenyl diphosphate → Diphosphate + CO2 + 2-Demethylmenaquinone  (cytoplasm)
   Genes: PROKKA_02200

463. Benzoate + NADH + H+ + Oxygen REVERSIBLE_RXN_SIGN (1R,6S)-1,6-Dihydroxycyclohexa-2,4-diene-1-carboxylate + NAD+ Benzoate + NADH + H+ + Oxygen, EC 1.14.12.10
   NADH + Oxygen + H+ + Benzoate → NAD+ + (1R,6S)-1,6-Dihydroxycyclohexa-2,4-diene-1-carboxylate  (cytoplasm)
   Genes: PROKKA_03468 and PROKKA_03467 and PROKKA_03469

464. (1R,6S)-1,6-dihydroxycyclohexa-2,4-diene-1-carboxylate:NAD+ oxidoreductase (decarboxylating), EC 1.3.1.25
   NAD+ + (1R,6S)-1,6-Dihydroxycyclohexa-2,4-diene-1-carboxylate ⇌ NADH + CO2 + H+ + Catechol  (cytoplasm)
   Genes: PROKKA_03466

465. Catechol:oxygen 1,2-oxidoreductase(decyclizing), EC 1.13.11.1
   Oxygen + Catechol → cis,cis-Muconate + 2 H+  (cytoplasm)
   Genes: PROKKA_02785

466. 2,5-Dihydro-5-oxofuran-2-acetate lyase (decyclizing), EC 5.5.1.1
   cis,cis-Muconate ⇌ (S)-5-Oxo-2,5-dihydrofuran-2-acetate  (cytoplasm)
   Genes: PROKKA_02787

467. Benzoate + NADPH + H+ + Oxygen REVERSIBLE_RXN_SIGN (1R,6S)-1,6-Dihydroxycyclohexa-2,4-diene-1-carboxylate + NADP+ Benzoate + NADPH + H+ + Oxygen, EC 1.14.12.10
   NADPH + Oxygen + H+ + Benzoate → NADP+ + (1R,6S)-1,6-Dihydroxycyclohexa-2,4-diene-1-carboxylate  (cytoplasm)
   Genes: PROKKA_03468 and PROKKA_03467 and PROKKA_03469

468. 2-Phospho-4-(cytidine 5'-diphospho)-2-C-methyl-D-erythritol CMP-lyase (cyclizing), EC 4.6.1.12
   2-Phospho-4-(cytidine 5'-diphospho)-2-C-methyl-D-erythritol → 2-C-Methyl-D-erythritol 2,4-cyclodiphosphate + CMP  (cytoplasm)
   Genes: PROKKA_02641

469. m-Methylbenzoate + NADH + Oxygen + H+ REVERSIBLE_RXN_SIGN 1,6-Dihydroxy-5-methylcyclohexa-2,4-dienecarboxylate + NAD+ m-Methylbenzoate + NADH + Oxygen + H+, EC 1.14.12.-
   NADH + Oxygen + H+ + m-Methylbenzoate ⇌ NAD+ + 1,6-Dihydroxy-5-methylcyclohexa-2,4-dienecarboxylate  (cytoplasm)
   Genes: PROKKA_03468 and PROKKA_03467 and PROKKA_03469

470. adenosylcobinamide kinase, EC 2.7.1.156
   Adenosyl cobinamide + GTP → Adenosyl cobinamide phosphate + GDP  (cytoplasm)
   Genes: PROKKA_03019

471. 5-hydroxyisourate amidohydrolase, EC 3.5.2.17
   H2O + 5-Hydroxyisourate ⇌ 5-Hydroxy-2-oxo-4-ureido-2,5-dihydro-1H-imidazole-5-carboxylate  (cytoplasm)
   Genes: PROKKA_01252 and PROKKA_02426

472. 5-hydroxy-2-oxo-4-ureido-2,5-dihydro-1H-imidazole-5-carboxylate carboxy-lyase [(S)-allantoin-forming], EC 4.1.1.97
   5-Hydroxy-2-oxo-4-ureido-2,5-dihydro-1H-imidazole-5-carboxylate → CO2 + (S)-Allantoin  (cytoplasm)
   Genes: PROKKA_01251

473. (S)-allantoin amidohydrolase, EC 3.5.2.5
   H2O + (S)-Allantoin ⇌ Allantoate  (cytoplasm)
   Genes: PROKKA_01250

474. Allantoate amidinohydrolase, EC 3.5.3.4
   Allantoate + H2O ⇌ (-)-Ureidoglycolate + Urea  (cytoplasm)
   Genes: PROKKA_01256

475. Urea amidohydrolase, EC 3.5.1.5
   Urea + H2O → CO2 + 2 Ammonia  (cytoplasm)
   Genes: PROKKA_00275 and PROKKA_00276 and PROKKA_00274

476. Urea:carbon-dioxide ligase (ADP-forming), EC 6.3.4.6
   ATP + Urea + HCO3- → ADP + Orthophosphate + Urea-1-carboxylate  (cytoplasm)
   Genes: PROKKA_03612

477. Urea-1-carboxylate amidohydrolase, EC 3.5.1.54
   Urea-1-carboxylate + H2O → 2 CO2 + 2 Ammonia  (cytoplasm)
   Genes: PROKKA_03600 or PROKKA_03618

478. (S)-ureidoglycolate amidohydrolase (decarboxylating), EC 4.3.2.3
   (-)-Ureidoglycolate + H2O → Glyoxylate + 2 Ammonia + CO2  (cytoplasm)
   Genes: PROKKA_01257

479. catechol:oxygen 1,2-oxidoreductase, EC 1.13.11.1
   Oxygen + 3,4,6-Trichlorocatechol ⇌ 2,3,5-Trichloro-cis,cis-muconate  (cytoplasm)
   Genes: PROKKA_02785

480. 4-carboxymethylenebut-2-en-4-olide lactonohydrolase, EC 3.1.1.45
   H2O + 2,5-Dichloro-carboxymethylenebut-2-en-4-olide ⇌ 2,5-Dichloro-4-oxohex-2-enedioate  (cytoplasm)
   Genes: PROKKA_02933

481. Adipyl-CoA + FAD REVERSIBLE_RXN_SIGN 5-Carboxy-2-pentenoyl-CoA + FADH2 Adipyl-CoA + FAD, EC 1.3.99.-
   FAD + Adipyl-CoA ⇌ FADH2 + 5-Carboxy-2-pentenoyl-CoA  (cytoplasm)
   Genes: PROKKA_03718 and PROKKA_03729

482. D-ribulose 5-phosphate formate-lyase (L-3,4-dihydroxybutan-2-one 4-phosphate-forming), EC 4.1.99.12
   D-Ribulose 5-phosphate → L-3,4-Dihydroxybutan-2-one 4-phosphate + Formate  (cytoplasm)
   Genes: PROKKA_01287 or PROKKA_00372

483. plasmenylethanolamine 2-acylhydrolase, EC 3.1.1.4
   H2O + O-1-Alk-1-enyl-2-acyl-sn-glycero-3-phosphoethanolamine ⇌ Carboxylate + 1-(1-Alkenyl)-sn-glycero-3-phosphoethanolamine  (cytoplasm)
   Genes: PROKKA_02383

484. plasmanylcholine 2-acylhydrolase, EC 3.1.1.4
   H2O + 1-Radyl-2-acyl-sn-glycero-3-phosphocholine ⇌ Carboxylate + 1-Organyl-2-lyso-sn-glycero-3-phosphocholine  (cytoplasm)
   Genes: PROKKA_02383

485. gamma-L-Glutamylputrescine + H2O + Oxygen REVERSIBLE_RXN_SIGN gamma-Glutamyl-gamma-aminobutyraldehyde + Ammonia + Hydrogen peroxide gamma-L-Glutamylputrescine + H2O + Oxygen, EC 1.4.3.-
   H2O + Oxygen + gamma-L-Glutamylputrescine ⇌ Ammonia + Hydrogen peroxide + gamma-Glutamyl-gamma-aminobutyraldehyde  (cytoplasm)
   Genes: PROKKA_03307

486. 7-aminomethyl-7-carbaguanine:NADP+ oxidoreductase, EC 1.7.1.13
   2 NADP+ + 7-Aminomethyl-7-carbaguanine ⇌ 2 NADPH + 2 H+ + 7-Cyano-7-carbaguanine  (cytoplasm)
   Genes: PROKKA_02237

487. 7-carboxy-7-carbaguanine:ammonia ligase (ADP-forming), EC 6.3.4.20
   ATP + Ammonia + 7-Carboxy-7-carbaguanine ⇌ H2O + ADP + Orthophosphate + 7-Cyano-7-carbaguanine  (cytoplasm)
   Genes: PROKKA_02029

488. enzyme N6-(dihydrolipoyl)lysine:NAD+ oxidoreductase, EC 1.8.1.4
   Enzyme N6-(dihydrolipoyl)lysine + NAD+ → Enzyme N6-(lipoyl)lysine + NADH + H+  (cytoplasm)
   Genes: PROKKA_01887 or PROKKA_01788 or PROKKA_02976

489. 2-Oxoadipate:lipoamde 2-oxidoreductase(decarboxylating and acceptor-succinylating), EC 1.2.4.2
   2-Oxoadipate + Enzyme N6-(lipoyl)lysine → [Dihydrolipoyllysine-residue succinyltransferase] S-glutaryldihydrolipoyllysine + CO2  (cytoplasm)
   Genes: PROKKA_01885

490. 2-fluorobenzoate,NADH:oxygen oxidoreductase (1,2-hydroxylating), EC 1.14.12.10
   NADH + Oxygen + H+ + 2-Fluorobenzoate ⇌ NAD+ + 2-Fluorocyclohexadiene-cis,cis-1,2-diol-1-carboxylate  (cytoplasm)
   Genes: PROKKA_03468 and PROKKA_03467 and PROKKA_03469

491. 3-fluorobenzoate,NADH:oxygen oxidoreductase (1,2-hydroxylating), EC 1.14.12.10
   NADH + Oxygen + H+ + 3-Fluorobenzoate ⇌ NAD+ + 5-Fluorocyclohexadiene-cis,cis-1,2-diol-1-carboxylate  (cytoplasm)
   Genes: PROKKA_03468 and PROKKA_03467 and PROKKA_03469

492. 5-Fluorocyclohexadiene-cis,cis-1,2-diol-1-carboxylate:NAD+oxidoreductase (decarboxylating), EC 1.3.1.25
   NAD+ + 5-Fluorocyclohexadiene-cis,cis-1,2-diol-1-carboxylate ⇌ NADH + CO2 + H+ + 4-Fluorocatechol  (cytoplasm)
   Genes: PROKKA_03466

493. 4-fluorocyclohexadiene-cis,cis-1,2-diol-1-carboxylate:NAD+oxidoreductase (decarboxylating), EC 1.3.1.25
   NAD+ + 4-Fluorocyclohexadiene-cis,cis-1,2-diol-1-carboxylate ⇌ NADH + CO2 + H+ + 4-Fluorocatechol  (cytoplasm)
   Genes: PROKKA_03466

494. 4-fluorocatechol:oxygen 1,2-oxidoreductase, EC 1.13.11.1
   Oxygen + 4-Fluorocatechol ⇌ 3-Fluoro-cis,cis-muconate  (cytoplasm)
   Genes: PROKKA_02785

495. 4-fluoromuconolactone lyase (decyclizing), EC 5.5.1.1
   3-Fluoro-cis,cis-muconate ⇌ 4-Fluoromuconolactone  (cytoplasm)
   Genes: PROKKA_02787

496. 4-fluoromuconolactone lactonohydrolase, EC 3.1.1.45
   H2O + 4-Fluoromuconolactone ⇌ 2-Maleylacetate + Hydrofluoric acid  (cytoplasm)
   Genes: PROKKA_02933

497. 4-fluorobenzoate,NADH:oxygen oxidoreductase (1,2-hydroxylating), EC 1.14.12.10
   NADH + Oxygen + H+ + 4-Fluorobenzoate ⇌ NAD+ + 4-Fluorocyclohexadiene-cis,cis-1,2-diol-1-carboxylate  (cytoplasm)
   Genes: PROKKA_03468 and PROKKA_03467 and PROKKA_03469

498. isopentenyl-diphosphate:NAD+ oxidoreductase, EC 1.17.1.2
   1-Hydroxy-2-methyl-2-butenyl 4-diphosphate + NADH + H+ → NAD+ + Isopentenyl diphosphate  (cytoplasm)
   Genes: PROKKA_01473

499. Dimethylallyl-diphosphate:isopentenyl-diphosphate dimethylallyltranstransferase, EC 2.5.1.1
   Dimethylallyl diphosphate + Isopentenyl diphosphate → Geranyl diphosphate + Diphosphate  (cytoplasm)
   Genes: PROKKA_01832

500. Geranyl-diphosphate:isopentenyl-diphosphate geranyltrans-transferase, EC 2.5.1.10
   Geranyl diphosphate + Isopentenyl diphosphate → trans,trans-Farnesyl diphosphate + Diphosphate  (cytoplasm)
   Genes: PROKKA_01832

501. Choline:NADH oxidoreductase, EC 1.1.1.1
   Choline + NAD+ → Betaine aldehyde + NADH + H+  (cytoplasm)
   Genes: PROKKA_01337 or PROKKA_00692

502. Glycine betaine:NAD+ oxidoreductase, EC 1.2.1.8
   Betaine aldehyde + NAD+ + H2O → Betaine + NADH + 2 H+  (cytoplasm)
   Genes: PROKKA_00190 or PROKKA_03312

503. p-Cumic alcohol:NADP+ oxidoreductase, EC 1.2.1.8
   H2O + NADP+ + Betaine aldehyde → NADPH + 2 H+ + Betaine  (cytoplasm)
   Genes: PROKKA_03312

504. 3-hydroxypropionate:NADP+ oxidoreductase, EC 1.1.1.298, 1.1.1.-
   NADP+ + 3-Hydroxypropanoate ⇌ NADPH + H+ + 3-Oxopropanoate  (cytoplasm)
   Genes: PROKKA_02055

505. 3-Oxopropanoate:NAD+ oxidoreductase (decarboxylating, CoA-acetylating), EC 1.2.1.18, 1.2.1.27
   3-Oxopropanoate + CoA + NAD+ → Acetyl-CoA + CO2 + NADH + H+  (cytoplasm)
   Genes: PROKKA_02391 or PROKKA_01001

506. pimeloyl-[acyl-carrier protein]-methyl-ester hydrolase, EC 3.1.1.85
   H2O + Pimeloyl-[acyl-carrier protein] methyl ester ⇌ Methanol + Pimeloyl-[acyl-carrier protein]  (cytoplasm)
   Genes: PROKKA_00390

507. methanol:hydrogen-peroxide oxidoreductase, EC 1.11.1.6, 1.11.1.7, 1.11.1.21
   Hydrogen peroxide + Methanol → 2 H2O + Formaldehyde  (cytoplasm)
   Genes: PROKKA_01281

508. 6-carboxy-5,6,7,8-tetrahydropterin ammonia-lyase, EC 4.3.99.3
   6-Carboxy-5,6,7,8-tetrahydropterin ⇌ Ammonia + 7-Carboxy-7-carbaguanine  (cytoplasm)
   Genes: PROKKA_02030

509. Citrate permease, EC 6.3.1.17
   External Citrate [extracellular] → Citrate [cytoplasm]

Subsystem: Metabolic pathways